carminate degradation

Organisms with evidence: not recorded in this copy
Source: MetaCyc
The source copy stores no step order; order and directions below are inferred from shared metabolites.

Reaction steps:
1. carminate + oxygen => 3'-dehydrocarminate + hydrogen peroxide (EC 1.1.3.50; RXN-23263)
   enzyme: C-glycoside oxidase, gene not recorded
2. 3'-dehydrocarminate => (2R,3R)-3,5-dihydroxy-2-(hydroxymethyl)-2,3-dihydropyran-4-one + kermesate (RXN-23266)
   enzyme: 3'-dehydrocarminate lyase, gene not recorded

Identifier: PWY-8446
Synonyms: carminic acid degradation
Pathway class: Secondary Metabolite Degradation
Expected taxonomic range: Bacteria
